Reaction: 2-Acyl-sn-glycero-3-phosphocholine + H2O = sn-glycerol 3-phosphocholine + Carboxylate
Not balanced or not checked.
Compounds:
- 2-Acyl-sn-glycero-3-phosphocholine (MNXM1108088; keggC:C04233), C9H20NO7P*, charge 1, SMILES [*]C(=O)O[C@H](CO)COP(=O)(O)OCC[N+](C)(C)C
- H2O (WATER; mnx:WATER), H2O, charge 0, SMILES [H]O[H]
- sn-glycerol 3-phosphocholine (MNXM1369256; chebi:16870), C8H20NO6P, charge 0, SMILES C[N+](C)(C)CCOP(=O)([O-])OC[C@H](O)CO
- Carboxylate (MNXM739615; keggC:C00060), CO2*, charge -1, SMILES [*]C(=O)[O-]

The same reaction in each source database:
- KEGG: sn-Glycero-3-phosphocholine + Carboxylate <=> 2-Acyl-sn-glycero-3-phosphocholine + H2O

Names: lysophospholipase
EC numbers: 3.1.1.5 (lysophospholipase)
Source identifiers: KEGG R02744
MetaNetX MNXR147778
